SYP1 (SGD:S000000626)
GO-CAM causal activity model. Organism: Saccharomyces cerevisiae S288C.

Annotated activities:
- SYP1 has enzyme inhibitor activity [direct assay: PMID 19962315]
- SYP1 acts in endocytosis [direct assay: PMID 39316607]
- SYP1 acts in actin cortical patch assembly [mutant phenotype: PMID 19776351]
- SYP1 acts in septin cytoskeleton organization [physical interaction: PMID 18791237]
Other statements:
- SYP1 (located in cellular bud neck septin ring) [direct assay: PMID 26179915]
- SYP1 (located in cellular bud neck) [direct assay: PMID 11014808]
- SYP1 (located in cellular bud tip) [direct assay: PMID 11014808]
- SYP1 (located in endocytic patch) [direct assay: PMID 19962315]
- SYP1 (located in mating projection base) [direct assay: PMID 11014808]
- SYP1 (located in mating projection tip) [high throughput direct assay: PMID 19053807]
- SYP1 (located in prospore membrane) [high throughput direct assay: PMID 24390141]